Tubulin Modulators
Homo sapiens, Comparative Toxicogenomics Database, MeSH D050257

Effects on cell and tissue processes:
- cotylenin A promotes the reaction [Tubulin Modulators results in increased positive regulation of apoptotic process], in Plasma Cells, Cell Line, Tumor (PMID 25672400)
- Tubulin Modulators promotes the reaction [cotylenin A results in increased positive regulation of apoptotic process], in Plasma Cells, Cell Line, Tumor (PMID 25672400)
- Tubulin Modulators results in increased positive regulation of apoptotic process, in Plasma Cells, Cell Line, Tumor (PMID 25672400)
